Candidate Homo sapiens genes, from OCR of the figure and alias matching: PAM, LRIT1, SHCBP1, LYST, PTPRF

Caption: Regulation of flavonoid biosynthesis pathway during Z. bungeanum ripening. This pathway was constructed based on the KEGG annotation results. Blue letters indicate structural genes; heatmap color blocks represent gene expression patterns (FPKM value). Black letters represent metabolites; the histogram displays changes in the main metabolites (relative content) during ripening. Gene abbreviations are as follows: CYP73A (trans-cinnamate 4-monooxygenase), CHI (chalcone isomease), CYP75B1 (flavonoid 3′-monooxygenase), DFR (flavanone 4-reductase), F3H (flavonoid 3-hydroxylase), HCT (shikimate O-hydroxycinnamoyltransferase), CYP98A (coumaroylquinate (coumaroylshikimate) 3′-monooxygenase), CCoAOMT (caffeoyl-CoA O-methyltransferase), CHS (chalcone synthase), PGT1 (phlorizin synthase), ANS (anthocyanidin synthase), FLS (flavonol synthese), LAR (leucoanthocyanidin reductase), ANR (anthocyanidin reductase), PAL (phenylalanine ammonia-lyase), CYP75A (flavonoid 3′, 5′-hydroxylase)
Paper: Transcriptome and Metabolome Profiling Provide Insights into Flavonoid Biosynthesis and the Mechanism of Color Formation in Zanthoxylum bungeanum Maxim. Lin Yang, et al. Plants (Basel). 2025 Feb;14(4). PMC11858979, F6
Pathway figure: Flavonoid biosynthesis pathway during Z
